Geraniol degradation in an organism that the file does not name
Subsystem of OptFlux repository model iCyn731, a genome-scale metabolic model of an organism that the file does not name. It holds 4 reactions and 3 genes.
The model file names no subsystems; reactions are grouped by the subsystem or pathway that their identifiers have in BiGG, VMH, KEGG or MetaCyc, so a group may be only a fragment of its pathway.

reaction | equation | compartment | EC | gene rule | PMID
rxn07880: 7-methyl-3-oxo-6-octenoyl-CoA:acetyl-CoA C-acyltransferase | CoA + 7-Methyl-3-oxo-6-octenoyl-CoA <=> Acetyl-CoA + 5-Methylhex-4-enoyl-CoA | cytosol | 2.3.1.16 | Cyan7425_3064 or Cyan7425_4054 | -
rxn07884: 3-methylcrotonyl-CoA:acetyl-CoA C-acyltransferase | CoA + 5-Methyl-3-oxo-4-hexenoyl-CoA <=> Acetyl-CoA + Dimethylacryloyl-CoA | cytosol | 2.3.1.16 | Cyan7425_3064 or Cyan7425_4054 | -
rxn07882: 3-hydroxy-5-methylhex-4-enoyl-CoA hydro-lyase | H2O + (2E)-5-Methylhexa-2,4-dienoyl-CoA <=> 3-Hydroxy-5-methylhex-4-enoyl-CoA | cytosol | 4.2.1.17 | Cyan7425_3065 | -
rxn07883: 3-hydroxy-5-methylhex-4-enoyl-CoA:NAD+ oxidoreductase | NAD + 3-Hydroxy-5-methylhex-4-enoyl-CoA <=> NADH + H+ + 5-Methyl-3-oxo-4-hexenoyl-CoA | cytosol | 1.1.1.35 | Cyan7425_3065 | -